RHEA:22736: formimidoyltetrahydrofolate cyclodeaminase

Enzyme classification: EC 4.3.1.4, formimidoyltetrahydrofolate cyclodeaminase
Equation: 5-formimidoyltetrahydrofolate + 2 H(+) = (6R)-5,10-methenyltetrahydrofolate + NH4(+)
Left side:
- 5-formimidoyltetrahydrofolate [5-formimidoyltetrahydrofolate(2−)]: CHEBI:57456; formula C20H22N8O6, charge -2; SMILES N=CN1c2c(nc(N)[nH]c2=O)NC[C@@H]1CNc1ccc(C(=O)N[C@@H](CCC(=O)[O-])C(=O)[O-])cc1
- 2 x H(+) [hydron]: CHEBI:15378; formula H, charge 1; SMILES [H+]
Right side:
- (6R)-5,10-methenyltetrahydrofolate: CHEBI:57455; formula C20H20N7O6, charge -1; SMILES Nc1nc2c(c(=O)[nH]1)[N+]1=CN(c3ccc(C(=O)N[C@@H](CCC(=O)[O-])C(=O)[O-])cc3)C[C@H]1CN2
- NH4(+) [ammonium]: CHEBI:28938; formula H4N, charge 1; SMILES [NH4+]
Reaction SMILES (left to right): [H]C(=N)N1C2=C(N=C(N)NC2=O)NC[C@@H]1CNC1=CC=C(C(=O)N[C@@H](CCC(=O)[O-])C(=O)[O-])C=C1.[H+].[H+]>>[H][C@]12CNC3=C(C(=O)NC(N)=N3)/[N+]1=C/N(C1=CC=C(C(=O)N[C@@H](CCC(=O)[O-])C(=O)[O-])C=C1)C2.[H][N+]([H])([H])[H]
Status: approved, chemically balanced.
Gene Ontology function: GO:0030412 formimidoyltetrahydrofolate cyclodeaminase activity
Cross-references: KEGG R02302

Enzymes curated in Swiss-Prot (6 proteins, 6 organisms):
- Gallus gallus (Chicken): FTCD, Formimidoyltransferase-cyclodeaminase (Q9YH58; physiological direction left-to-right; experimental; PMID:9677386)
- Rattus norvegicus (Rat): Ftcd, Formimidoyltransferase-cyclodeaminase (O88618; physiological direction left-to-right; experimental; PMID:9677387)
- Sus scrofa (Pig): FTCD, Formimidoyltransferase-cyclodeaminase (P53603; physiological direction left-to-right; experimental; PMID:7901203)
- Dictyostelium discoideum (Social amoeba): ftcd, Formimidoyltransferase-cyclodeaminase (Q54JL3; physiological direction left-to-right; by similarity)
- Homo sapiens (Human): FTCD, Formimidoyltransferase-cyclodeaminase (O95954; physiological direction left-to-right; by similarity)
- Mus musculus (Mouse): Ftcd, Formimidoyltransferase-cyclodeaminase (Q91XD4)

Literature: PMID:15272307, PMID:10673422
